Possible Homo sapiens genes, matched automatically to the figure's text: NAV2, DISC1, TTC27, CFL1, RNF103, RBM19, GOSR2, FIGN, SYNE1, WDR12, IMMP2L, DNAJC5B, NLRP11, PPP2R2C, TUBA1C, NMT1, MRAS, TLL1, MIA, ARHGAP42, RASD2, MSRA, MELK, SMARCA4, HS3ST2, PTPRG, ATXN2, NALCN, ZNF652, CSK, MECOM, TNS3, ARL15, NOS1, MTHFR, MACROD2, ZNF610, FMN2, GNG2, AGT, HNF1A, HIF1A, ALK, CYP17A1, HFE, ADARB2, RPTOR, GRM7, FRMD4A, CYP24A1, MAGI1, GSTO2, LSP1, NFIA, DAP, PAPPA, TET1, FES, EIF4G3, PNLIPRP3, MAP4, CTIF, MYO1D, TXNDC11, KPNA3, MIA3, PCSK2, PLCE1, NOS3, CDH13

Caption: PPI network of CAD genes. Note that no metabolic pathway was enriched in the PPI network.
Paper: Metabolic Pathway Genes Associated with Susceptibility Genes to Coronary Artery Disease. Heng Lu, et al. Int J Genomics. 2018;2018:9025841. PMC5828413, F3
Pathway figure: PPI network of CAD genes
